Organism: Rattus norvegicus
Source: CORUM 5.0

Subunits:
Drd2
Gria2
Nsf

Complex: Drd2-Gria2-Nsf complex